Candidate Mus musculus genes, from OCR of the figure and alias matching: Tcm, Egfr, Igf1r

Caption: Schema of miR-7 regulated EGFR, IGF1R and Wave3 pathway. miR-7 is expressed at a low level in highly invasive cells, and when added as a form of mimic, it appears to play a more potent role in inhibition of invasive breast cancer cell migration. More importantly, miR-7 mimic indeed has a dual effect as it also significantly inhibits the proliferative, chemotactic and angiogenic-like homing characteristics of endothelial cells especially in response to o chemoattractant factors produced by aggressive breast cancer cells, also suggesting that miR-7 may be developed as an anti-cancer therapeutic potentially capable of suppressing breast cancer metastasis and tumour-associated angiogenesis simultaneously []
Paper: Expression signatures and roles of microRNAs in inflammatory breast cancer. Yihang Qi, et al. Cancer Cell Int. 2019;19:23. PMC6357482, F5
Pathway figure: Schema of miR-7 regulated EGFR, IGF1R and Wave3 pathway
